Curated lipid reactions of one Homo sapiens enzyme (SwissLipids):

- 1,2-dihexadecanoyl-sn-glycero-3-phosphocholine + H2O => H+ + hexadecanoate + 2-hexadecanoyl-sn-glycero-3-phosphocholine [RHEA:40488]
- 1,2-dihexadecanoyl-sn-glycero-3-phosphocholine + H2O => 1-hexadecanoyl-sn-glycero-3-phosphocholine + hexadecanoate + H+ [RHEA:41224]
- H2O + 1-hexadecanoyl-2-(5Z,8Z,11Z,14Z-eicosatetraenoyl)-sn-glycero-3-phosphoethanolamine => hexadecanoate + H+ + 2-(5Z,8Z,11Z,14Z-eicosatetraenoyl)-sn-glycero-3-phosphoethanolamine [RHEA:41349]
- 1-hexadecanoyl-2-(5Z,8Z,11Z,14Z-eicosatetraenoyl)-sn-glycero-3-phosphoethanolamine + H2O => H+ + (5Z,8Z,11Z,14Z)-eicosatetraenoate + 1-hexadecanoyl-sn-glycero-3-phosphoethanolamine [RHEA:40432]
- 1,2-dihexadecanoyl-sn-glycero-3-phosphocholine + 1,2-di-(9Z-octadecenoyl)-sn-glycero-3-phosphoethanolamine => Lysophosphatidylcholine (16:0) + H+ + 1,2-di(9Z-octadecenoyl)-sn-glycero-3-phospho-(N-hexadecanoyl)-ethanolamine [RHEA:41361]
- 1,2-dihexadecanoyl-sn-glycero-3-phosphocholine + a 2-acyl-sn-glycero-3-phosphocholine => 1-hexadecanoyl-2-acyl-sn-glycero-3-phosphocholine + 2-hexadecanoyl-sn-glycero-3-phosphocholine [RHEA:41365]

Together, these records describe HRASLS (Phospholipase A and acyltransferase 1, Q9HDD0), Homo sapiens.